Pathway: protoheme biosynthesis
Organism: Staphylococcus aureus (strain N315)

Class: Porphyrin-containing compound metabolism

Member: Coproheme decarboxylase, gene chdC (SA0544), UniProt Q7A759, EC 1.3.98.5
  Fe-coproporphyrin III + 2 H2O2 + 2 H(+) => heme b + 2 CO2 + 4 H2O [RHEA:56516]
  Fe-coproporphyrin III + H2O2 + H(+) => harderoheme III + CO2 + 2 H2O [RHEA:57940]
  harderoheme III + H2O2 + H(+) => heme b + CO2 + 2 H2O [RHEA:57944]
  Cofactors: Fe-coproporphyrin III
  Function: Involved in coproporphyrin-dependent heme b biosynthesis. Catalyzes the decarboxylation of Fe-coproporphyrin III (coproheme) to heme b (protoheme IX), the last step of the pathway. The reaction occurs in a stepwise manner with a three-propionate intermediate.
  Evidence for the pathway: by sequence model
Member: Coproporphyrin III ferrochelatase, gene cpfC (SA1651), UniProt P64125, EC 4.99.1.9
  coproporphyrin III + Fe(2+) => Fe-coproporphyrin III + 2 H(+) [RHEA:49572]
  Location: Cytoplasm
  Evidence for the pathway: by sequence model
